Copz2 (MGI:MGI:1929008)
GO-CAM causal activity model. Organism: Mus musculus.

Annotated activities:
- Copz2 has no recorded molecular function [no data found: GO_REF:0000015]
Other statements:
- Copz2 (located in COPI-coated vesicle) [sequence similarity: PMID 11056392]
- Copz2 (part of COPI vesicle coat) [sequence orthology: GO_REF:0000008]